ABCB11, ATP-binding cassette, sub-family B (MDR/TAP), member 11 (Homo sapiens)
============================================================

Lipid-related gene in the LIPID MAPS Proteome Database (LMP002637). Gene ID 8647. UniProt O95342.

Synonyms: ABC16; BRIC2; BSEP; PFIC-2; PFIC2; PGY4; SPGP
Alternate names: bile salt export pump; sister p-glycoprotein; ABC member 16, MDR/TAP subfamily; ATP-binding cassette sub-family B member 11; progressive familial intrahepatic cholestasis 2
Map Location: 2q24
Summary: The membrane-associated protein encoded by this gene is a member of the superfamily of ATP-binding cassette (ABC) transporters. ABC proteins transport various molecules across extra- and intra-cellular membranes. ABC genes are divided into seven distinct subfamilies (ABC1, MDR/TAP, MRP, ALD, OABP, GCN20, White). This protein is a member of the MDR/TAP subfamily. Members of the MDR/TAP subfamily are involved in multidrug resistance. The protein encoded by this gene is the major canalicular bile salt export pump in man. Mutations in this gene cause a form of progressive familial intrahepatic cholestases which are a group of inherited disorders with severe cholestatic liver disease from early infancy. [provided by RefSeq, Jul 2008]
Biophysicochemical Properties: Kinetic parameters: KM=30.4 uM for taurocholate ; Vmax=232 pmol/min/mg enzyme for taurocholate transport ;
Disease: Cholestasis, benign recurrent intrahepatic, 2 (BRIC2) [MIM
Disease: Cholestasis, progressive familial intrahepatic, 2 (PFIC2) [MIM
Function: Involved in the ATP-dependent secretion of bile salts into the canaliculus of hepatocytes.
Similarity: Belongs to the ABC transporter superfamily. ABCB family. Multidrug resistance exporter (TC 3.A.1.201) subfamily.
Similarity: Contains 2 ABC transmembrane type-1 domains.
Similarity: Contains 2 ABC transporter domains.
Subcellular Location: Membrane; Multi-pass membrane protein.
Subunit: Interacts with HAX1.
Tissue Specificity: Expressed predominantly, if not exclusively in the liver, where it was further localized to the canalicular microvilli and to subcanalicular vesicles of the hepatocytes by in situ.
KEGG pathways: ABC transporters; Bile secretion
GO function: ATP binding (TAS); ATPase activity, coupled to transmembrane movement of substances (IBA); bile acid-exporting ATPase activity (TAS); canalicular bile acid transmembrane transporter activity (IBA); sodium-exporting ATPase activity, phosphorylative mechanism (TAS); transporter activity (TAS)
GO process: bile acid and bile salt transport (TAS); bile acid biosynthetic process (TAS); bile acid metabolic process (TAS); canalicular bile acid transport (IBA); small molecule metabolic process (TAS); sodium ion transmembrane transport (TAS); transmembrane transport (IBA); transport (TAS)
GO component: apical part of cell (IEA); extracellular vesicular exosome (IDA); integral component of membrane (IBA); integral component of plasma membrane (TAS); intercellular canaliculus (IEA); membrane (TAS); plasma membrane (TAS)
Domains: AAA+ ATPase domain; ABC transporter type 1, transmembrane domain; ABC transporter, conserved site; ABC_transporter-like; P-loop containing nucleoside triphosphate hydrolase